Regulon: RbsR regulon
Organism: Bacillus licheniformis DSM 13
Source: RegPrecise 3
Regulator type: Transcription factor
Regulation mode: repressor
Size: 6 genes in 1 operons
Method: comparative genomics reconstruction; positions are relative to the first gene's start codon
Biological process: Ribose utilization
Effector: Ribose
Regulator family: LacI
Regulator locus tag: BLi03840
Regulog: RbsR - Bacillales

Regulated operons:
Operon rbsR-rbsK-rbsD-rbsA-rbsC-rbsB
  Site: TTATGTAAACGGTTACACAA at 17 (score 6.5)
  rbsR (BLi03840): Transcriptional repressor of ribose utilization, LacI family
  rbsK (BLi03841): Ribokinase (EC 2.7.1.15)
  rbsD (BLi03842): D-ribose pyranase (D-ribose mutarotase) (EC 5.5.1.n1)
  rbsA (BLi03843): Ribose ABC transport system, ATP-binding protein RbsA (TC 3.A.1.2.1)
  rbsC (BLi03844): Ribose ABC transport system, permease protein RbsC (TC 3.A.1.2.1)
  rbsB (BLi03845): Ribose ABC transport system, periplasmic ribose-binding protein RbsB (TC 3.A.1.2.1)
